Reaction: UDP-N-acetyl-alpha-D-mannosamine (MNXM1101258) + 25 D-alanine (MNXM1105731) + N-acetyl-D-glucosamine (MNXM1105935) + 25 ATP (MNXM3) + 25 CDP-glycerol (MNXM740148) = UDP (MNXM1102128) + 25 CMP (MNXM1103302) + Glycerol teichoic acid (n=25), unlinked, D-ala substituted (MNXM11706) + 25 diphosphate (MNXM11) + 25 AMP (MNXM728294)
Not balanced or not checked.

The same reaction in each source database:
- BiGG: 25 AMP C10H12N5O7P + 25 CMP C9H12N3O8P + 26 H+ + 25 Diphosphate + UDP C9H11N2O12P2 + Glycerol teichoic acid (n=25), unlinked, D-ala substituted = N-Acetyl-D-glucosamine + 25 D-Alanine + 25 ATP C10H12N5O13P3 + UDP-N-acetyl-D-mannosamine + 25 CDPglycerol C12H19N3O13P2

Names: Glycerol techoic acid synthesis (D-ala, n=25)

Source identifiers: BiGG TECA2S
MetaNetX MNXR143404
